Left side:
- (2E,6E)-farnesyl diphosphate [2-trans,6-trans-farnesyl diphosphate(3−)]: CHEBI:175763; formula C15H25O7P2, charge -3; SMILES CC(C)=CCC/C(C)=C/CC/C(C)=C/COP(=O)([O-])OP(=O)([O-])[O-]
Right side:
- allo-aromadendrene: CHEBI:166670; formula C15H24, charge 0; SMILES C=C1CCC2C([C@@H]3[C@H](C)CC[C@H]13)C2(C)C
- diphosphate [diphosphate(3−)]: CHEBI:33019; formula HO7P2, charge -3; SMILES O=P([O-])([O-])OP(=O)([O-])O
Reaction SMILES (left to right): CC(C)=CCC/C(C)=C/CC/C(C)=C/COP(=O)([O-])OP(=O)([O-])[O-]>>[H][C@]12CC[C@@H](C)[C@@]1([H])C1C(CCC2=C)C1(C)C.O=P([O-])([O-])OP(=O)([O-])O
Status: approved, chemically balanced.

Enzymes curated in Swiss-Prot (2 proteins, 2 organisms):
- Cannabis sativa (Hemp) (Marijuana): TPS4FN, Allo-aromadendrene synthase TPS4FN (A0A1V0QSG6; physiological direction left-to-right; experimental; PMID:28355238)
- Origanum vulgare (Wild marjoram): TPS4, Bicyclo-germacrene synthase (E2E2N7; physiological direction left-to-right; experimental; PMID:20419468)

Literature: PMID:20419468, PMID:28355238

These participants make up RHEA:67400: (2E,6E)-farnesyl diphosphate = allo-aromadendrene + diphosphate
